MNXR202366: reaction in the MetaNetX namespace

Reaction: H(+) + dihydroxyacetone + NH4(+) + NADPH = serinol + NADP(+) + H2O
Mass and charge balanced.

The same reaction in each source database:
- Rhea 75919: serinol + NADP(+) + H2O = dihydroxyacetone + NH4(+) + NADPH + H(+)
